Model of signaling pathway induced by E
Rapid Activation of Protein Tyrosine Kinase and Phospholipase C-γ2 and Increase in Cytosolic Free Calcium Are Required by Ehrlichia chaffeensis for Internalization and Growth in THP-1 Cells . Mingqun Lin, et al. Infect Immun. 2002 Feb;70(2):889-898. PMC127685, F8

Model of signaling pathway induced by E. chaffeensis infection. Binding of E. chaffeensis to its receptor(s) on host monocytes triggers protein cross-linking by TGase, which activates the receptor or nonreceptor tyrosine kinase. PTK activation mediates the translocation and tyrosine phosphorylation of PLC-γ2, which produces IP3. IP3 in turn induces Ca2+ release from internal stores. The depletion of Ca2+ from internal stores activates store-operated calcium channels on the plasma membrane, and Ca2+ influx from external spaces contributes to the bulk of the increase in [Ca2+]i in response to the infection. Activation of TGase by Ca2+ constitutes a positive feedback loop, and this may facilitate entry of ehrlichiae into host cells or ehrlichial infection. The dotted lines indicate suggested pathways, and the solid lines indicate proven pathways.
